RHEA:23984: 7-dehydrocholesterol reductase

Enzyme classification: EC 1.3.1.21, 7-dehydrocholesterol reductase
Equation: cholesterol + NADP(+) = 7-dehydrocholesterol + NADPH + H(+)
Participants:
- cholesterol: CHEBI:16113; formula C27H46O, charge 0; SMILES CC(C)CCC[C@@H](C)[C@H]1CC[C@H]2[C@@H]3CC=C4C[C@@H](O)CC[C@]4(C)[C@H]3CC[C@]12C
- NADP(+) [NADP(3−)]: CHEBI:58349; formula C21H25N7O17P3, charge -3; SMILES NC(=O)c1ccc[n+]([C@@H]2O[C@H](COP(=O)([O-])OP(=O)([O-])OC[C@H]3O[C@@H](n4cnc5c(N)ncnc54)[C@H](OP(=O)([O-])[O-])[C@@H]3O)[C@@H](O)[C@H]2O)c1
- 7-dehydrocholesterol [cholesta-5,7-dien-3β-ol]: CHEBI:17759; formula C27H44O, charge 0; SMILES CC(C)CCC[C@@H](C)[C@H]1CC[C@H]2C3=CC=C4C[C@@H](O)CC[C@]4(C)[C@H]3CC[C@]12C
- NADPH [NADPH(4−)]: CHEBI:57783; formula C21H26N7O17P3, charge -4; SMILES NC(=O)C1=CN([C@@H]2O[C@H](COP(=O)([O-])OP(=O)([O-])OC[C@H]3O[C@@H](n4cnc5c(N)ncnc54)[C@H](OP(=O)([O-])[O-])[C@@H]3O)[C@@H](O)[C@H]2O)C=CC1
- H(+) [hydron]: CHEBI:15378; formula H, charge 1; SMILES [H+]
Reaction SMILES (left to right): [H][C@@]12C/C=C3/C[C@@H](O)CC[C@]3(C)[C@@]1([H])CC[C@@]1(C)[C@@]2([H])CC[C@]1([H])[C@H](C)CCCC(C)C.NC(=O)C1=CC=C[N+]([C@@H]2O[C@H](COP(=O)([O-])OP(=O)([O-])OC[C@H]3O[C@@H](N4C=NC5=C4N=CN=C5N)[C@H](OP(=O)([O-])[O-])[C@@H]3O)[C@@H](O)[C@H]2O)=C1>>[H][C@@]12CC[C@]([H])([C@H](C)CCCC(C)C)[C@@]1(C)CC[C@@]1([H])/C2=C\C=C2\C[C@@H](O)CC[C@@]21C.NC(=O)C1=CN([C@@H]2O[C@H](COP(=O)([O-])OP(=O)([O-])OC[C@H]3O[C@@H](N4C=NC5=C4N=CN=C5N)[C@H](OP(=O)([O-])[O-])[C@@H]3O)[C@@H](O)[C@H]2O)C=CC1.[H+]
Status: approved, chemically balanced.
Gene Ontology function: GO:0047598 7-dehydrocholesterol reductase activity
Cross-references: Reactome R-HSA-6807055.4; KEGG R01456; MetaCyc RXN66-323

Enzymes curated in Swiss-Prot (9 proteins, 9 organisms):
- Homo sapiens (Human): DHCR7, 7-dehydrocholesterol reductase (Q9UBM7; physiological direction right-to-left; experimental; PMID:25637936, PMID:38297129, PMID:38297130, PMID:9465114, PMID:9634533)
- Mus musculus (Mouse): Dhcr7, 7-dehydrocholesterol reductase (O88455; physiological direction right-to-left; experimental; PMID:38297130, PMID:11230174)
- Rattus norvegicus (Rat): Dhcr7, 7-dehydrocholesterol reductase (Q9Z2Z8; physiological direction right-to-left; experimental; PMID:10329655)
- Acanthamoeba polyphaga mimivirus (APMV): DHCR7, Probable 7-dehydrocholesterol reductase (Q5UQI4)
- Arabidopsis thaliana (Mouse-ear cress): DWF5, 7-dehydrocholesterol reductase (Q9LDU6)
- Bos taurus (Bovine): DHCR7, 7-dehydrocholesterol reductase (Q5E9J5; physiological direction right-to-left; by similarity)
- Danio rerio (Zebrafish) (Brachydanio rerio): dhcr7, 7-dehydrocholesterol reductase (Q7SXF1; physiological direction right-to-left; by similarity)
- Xenopus laevis (African clawed frog): dhcr7, 7-dehydrocholesterol reductase (Q7ZXH1; physiological direction right-to-left; by similarity)
- Xenopus tropicalis (Western clawed frog) (Silurana tropicalis): dhcr7, 7-dehydrocholesterol reductase (Q6P4M0; physiological direction right-to-left; by similarity)

Literature: PMID:14189869, PMID:9634533, PMID:9465114, PMID:10329655, PMID:11230174
